SynGO synapse annotation of Chrm1
Organism: Rattus norvegicus
Type: Gene Ontology causal activity model
Rationale: Fig.4: "Electron micrographs demonstrating the subcellular localization of ml receptor protein" - " Electron micrograph of a spiny dendrite (d) illustrating dispersal of reaction product amid the microtubules and a spine with dense label in its neck and also at the postsynaptic density (arrow)." - "A dendrite (d) containing a deposit of reaction product (arrow) localized postsynaptically at a synapse with an axon terminal (a) forming a symmetrical synapse. F, Electron micrograph of an unlabeled dendrite (d) giving rise to a labeled spine (s)." - "H, Axospinous synapse between an unlabeled axon terminal (a) and an m I -positive spine head. The postsynaptic density (arrow) appears intensely labeled with DAB reaction product. I" - "J, Electron micrograph demonstrating presynaptic localization of m 1 receptor protein in an axon terminal (m) forming an asymmetrical synapse with an m 1 -immunoreactive spine (s)." - Based on the known transmembrane topology of the protein, the "integral component of ... membrane" term was chosen.. Experimental description: "Twelve young adult male Sprague-Dawley (Harlan) rats were deeply anesthetized ..."

Annotated activities:
1. activity of Chrm1 [PMID 8182478]
   occurs in: postsynaptic density membrane (part of glutamatergic synapse (part of striatum)) [PMID 8182478]

Gene products: Chrm1